Compound: (2R)-Ethylmalonyl-CoA
KEGG compound C20238

[Properties]
* Formula: C26H42N7O19P3S
* Exact mass: 881.1469
* Mol weight: 881.64

[Reactions]
* (2R)-Ethylmalonyl-CoA <=> (2S)-Methylsuccinyl-CoA (R09292, EC 5.4.99.63)
* (2S)-Ethylmalonyl-CoA <=> (2R)-Ethylmalonyl-CoA (R09979, EC 5.1.99.1)

[Pathways]
* Glyoxylate and dicarboxylate metabolism (map00630)
* Metabolic pathways (map01100)
* Microbial metabolism in diverse environments (map01120)
* Carbon metabolism (map01200)

[Modules]
* Ethylmalonyl pathway (M00373)

[Cross-references]
* PubChem: 163311981
